Protein lipoylation via exogenous pathway in Aeromonas hydrophila subsp. hydrophila (strain ATCC 7966 / DSM 30187 / BCRC 13018 / CCUG 14551 / JCM 1027 / KCTC 2358 / NCIMB 9240 / NCTC 8049)

Class: Protein modification

Sub-pathway: protein N(6)-(lipoyl)lysine from lipoate
Step 1 of 2: Lipoate-protein ligase A, gene lplA (AHA_2967), UniProt A0KMH0, EC 6.3.1.20
  L-lysyl-[lipoyl-carrier protein] + (R)-lipoate + ATP = N(6)-[(R)-lipoyl]-L-lysyl-[lipoyl-carrier protein] + AMP + diphosphate + H(+) [RHEA:49288]
  Location: Cytoplasm
  Function: Catalyzes both the ATP-dependent activation of exogenously supplied lipoate to lipoyl-AMP and the transfer of the activated lipoyl onto the lipoyl domains of lipoate-dependent enzymes.
  Evidence for the pathway: by sequence model
Step 2 of 2: Lipoate-protein ligase A, gene lplA (AHA_2967), UniProt A0KMH0, EC 6.3.1.20
  L-lysyl-[lipoyl-carrier protein] + (R)-lipoate + ATP = N(6)-[(R)-lipoyl]-L-lysyl-[lipoyl-carrier protein] + AMP + diphosphate + H(+) [RHEA:49288]
  Location: Cytoplasm
  Evidence for the pathway: by sequence model
